Targets of JNK/p38 MAPK signaling pathway in OC drug resistance
Mechanisms of the JNK/p38 MAPK signaling pathway in drug resistance in ovarian cancer. Yu-Ting Ma, et al. Front Oncol. 2025;15(NA). PMC12063130, F2

Targets of JNK/p38 MAPK signaling pathway in OC drug resistance. ABCB1, ATP-binding cassette sub-family B member 1; P-gp, P-glycoprotein; DUSP1, Dual specificity phosphatase 1; Beclin 1, LC3, Genes involved in autophagy; TME, Tumor microenvironment; CAFs, Cancer-associated fibroblasts; VEGF, Vascular endothelial growth factor; ECM, Extracellular matrix; EVs, Extracellular vesicles

Automatic matches of the figure's words to Homo sapiens gene names (unchecked): ABCB1, DUSP1, TAM, TNF, CCNB1, CCND1, CDK1, CDK4
